3',4'-dihydroxyflavone
Homo sapiens, Comparative Toxicogenomics Database, MeSH C028288

3',4'-dihydroxyflavone results in increased expression of protein:
- FN1, LAMB2 (PMID 26408079)

3',4'-dihydroxyflavone results in decreased activity of protein:
- ABCC1 (PMID 15670588)

Interactions in context:
- 3',4'-dihydroxyflavone analog inhibits the reaction [Etoposide results in increased cleavage of CASP3 protein] (PMID 16014620)
- 3',4'-dihydroxyflavone analog inhibits the reaction [kaempferol results in increased cleavage of CASP3 protein] (PMID 16014620)
- 3',4'-dihydroxyflavone inhibits the reaction [IL1B protein results in increased secretion of CCL2 protein] (PMID 24134915)
- 3',4'-dihydroxyflavone inhibits the reaction [IL1B protein results in increased secretion of IL6 protein] (PMID 24134915)
- 3',4'-dihydroxyflavone analog inhibits the reaction [Etoposide results in increased phosphorylation of MAPK1 protein] (PMID 16014620)
- 3',4'-dihydroxyflavone analog inhibits the reaction [kaempferol results in increased phosphorylation of MAPK1 protein] (PMID 16014620)
- 3',4'-dihydroxyflavone analog inhibits the reaction [Etoposide results in increased phosphorylation of MAPK3 protein] (PMID 16014620)
- 3',4'-dihydroxyflavone analog inhibits the reaction [kaempferol results in increased phosphorylation of MAPK3 protein] (PMID 16014620)
- 3',4'-dihydroxyflavone results in decreased expression of and results in decreased activity of MMP2 protein (PMID 26408079)
- 3',4'-dihydroxyflavone analog inhibits the reaction [Etoposide results in increased cleavage of PARP1 protein] (PMID 16014620)
- 3',4'-dihydroxyflavone analog inhibits the reaction [kaempferol results in increased cleavage of PARP1 protein] (PMID 16014620)

Effects on cell and tissue processes:
- 3',4'-dihydroxyflavone analog inhibits the reaction [Etoposide results in increased apoptotic DNA fragmentation], in Keratinocytes, Cell Line, Transformed (PMID 16014620)
- 3',4'-dihydroxyflavone analog inhibits the reaction [Etoposide results in increased apoptotic process], in Keratinocytes, Cell Line, Transformed (PMID 16014620)
- 3',4'-dihydroxyflavone analog inhibits the reaction [kaempferol results in increased apoptotic process], in Keratinocytes, Cell Line, Transformed (PMID 16014620)
- 3',4'-dihydroxyflavone results in increased apoptotic process, in Brain, Cell Line, Tumor (PMID 26408079)
- 3',4'-dihydroxyflavone analog inhibits the reaction [Hydrogen Peroxide results in increased cell death], in Keratinocytes, Cell Line, Transformed (PMID 16014620)
- 3',4'-dihydroxyflavone results in decreased cell migration, in Brain, Cell Line, Tumor (PMID 26408079)
- 3',4'-dihydroxyflavone analog inhibits the reaction [Etoposide results in increased reactive oxygen species biosynthetic process], in Keratinocytes, Cell Line, Transformed (PMID 16014620)
- 3',4'-dihydroxyflavone analog inhibits the reaction [kaempferol results in increased reactive oxygen species biosynthetic process], in Keratinocytes, Cell Line, Transformed (PMID 16014620)
